Organism: Homo sapiens
Source: CellChatDB complex, pathway

Members (9):
1. DCC, DSCAM, NTN1, NTN4, NTRK2, UNC5A, UNC5B, UNC5C, UNC5D

Category: Netrin